Data on one enzyme class from the literature (BRENDA)

Ohno, Y.; Nakamichi, S.; Ohkuni, A.; Kamiyama, N.; Naoe, A.; Tsujimura, H.; Yokose, U.; Sugiura, K.; Ishikawa, J.; Akiyama, M.; Kihara, A. Essential role of the cytochrome P450 CYP4F22 in the production of acylceramide, the key lipid for skin permeability barrier formation (2015), Proc. Natl. Acad. Sci. USA, 112, 7707-7712 .
Organisms: Homo sapiens
Substrates and products: C30:0 fatty acid + [reduced NADPH-hemoprotein reductase] + O2 -> C30:0 omega-hydroxy fatty acid + [oxidized NADPH-hemoprotein reductase] + H2O; the preferred substrates are fatty acids with a carbon chain length of 28 or more. Fatty acids of chain length C22 or C24 are not hydroxylated
Function: physiological function (cytochrome P450 CYP4F22 (cytochrome P450, family 4, subfamily F, polypeptide 22) is an fatty acid omega-hydroxylase gene required for acylceramide production)
Localisation: endoplasmic reticulum (type I membrane protein that locates in the endoplasmic reticulum); membrane (type I membrane protein that locates in the endoplasmic reticulum)
Source tissue: HEK-293T cell; skin
Application: medicine (CYP4F22 is one of the autosomal recessive congenital ichthyosis-causative genes. Ichthyosis-mutant proteins exhibit reduced enzyme activity. Lipid analysis of a patient with ichthyosis shows a drastic decrease in acylceramide production)

Enzyme: EC 1.14.14.177: ultra-long-chain fatty acid omega-hydroxylase.
Synonyms: CYP4F22
KEGG pathways: Fatty acid degradation
MetaCyc pathways: acylceramide biosynthesis and processing
Ohno 2015, Protein: CYP4F22 (Q6NT55)
Ohno 2015, Names used: CYP4F22